α-Tocopherol Drug Metabolism Pathway (SMP0145309, PW146977)

Organism: Homo sapiens
Category: Metabolite Pathway / Metabolic

Compounds and other labels in the diagram
α-Tocopherol